Jerby2010_Liver_Metabolism (BioModels MODEL1009150002): genome-scale metabolic model of an unnamed organism
Publication: PMID 20823844, PMID 20823844, PMID 20823844
This is the genome-scale metabolic network described in the article:
Computational reconstruction of tissue-specific metabolic models: application to human liver metabolism
Livnat Jerby, Tomer Shlomi, and Eytan Ruppin; Molecular Systems Biology 6:401, 2010; PmID: 20823844 , DOI: 10.1038/msb.2010.56
The computational study of human metabolism has been advanced with the advent of the first generic (non-tissue specific) stoichiometric model of human metabolism. In this study, we present a new algorithm for rapid reconstruction of tissue-specific genome-scale models of human metabolism. The algorithm generates a tissue-specific model from the generic human model by integrating a variety of tissue-specific molecular data sources, including literature-based knowledge, transcriptomic, proteomic, metabolomic and phenotypic data. Applying the algorithm, we constructed the first genome-scale stoichiometric model of hepatic metabolism. The model is verified using standard cross-validation procedures, and through its ability to carry out hepatic metabolic functions. The model's flux predictions correlate with flux measurements across a variety of hormonal and dietary conditions, and improve upon the predictive performance obtained using the original, generic human model (prediction accuracy of 0.67 versus 0.46). Finally, the model better predicts biomarker changes in genetic metabolic disorders than the generic human model (accuracy of 0.67 versus 0.59). The approach presented can be used to construct other human tissue-specific models, and be applied to other organisms.
The original SBML version was produced by COBRA_Toolbox and downloaded from the suplementary material of the article. To make this model SBML compliant, the unit for the FLUX_VALUE parameters had to be changed from mmole per gramm dry weight per hour to mmole per hr. To change the model back to its original form, either alter the unit definition of the unit mmol_per_hr accordingly or replace mmol_per_hr by mmol_per_gDW_per_hr in all reactions.

The model has 1826 reactions, 1604 metabolites and 1333 genes. Metabolites by compartment: cytoplasm 615, extracellular 502, mitochondrion 241, peroxisome 94, endoplasmic_reticulum 74, nucleus 50, lysosome 28.

Subsystems (reactions, genes):
- Transport, Extracellular: 253, 153
- Reactions with no subsystem: 247, 0
- Nucleotides: 146, 153
- Transport, Mitochondrial: 86, 24
- Carnitine shuttle: 75, 10
- Transport, Peroxisomal: 54, 0
- Transport, Endoplasmic Reticular: 47, 4
- Tyrosine metabolism: 41, 55
- Folate Metabolism: 41, 13
- Bile Acid Biosynthesis: 37, 17
- Fatty acid activation: 36, 12
- Glycerophospholipid Metabolism: 35, 80
- Cholesterol Metabolism: 34, 26
- Transport, Nuclear: 31, 0
- Glycolysis/Gluconeogenesis: 30, 102
- Pyruvate Metabolism: 28, 41
- Valine, Leucine, and Isoleucine Metabolism: 28, 30
- Fatty acid oxidation: 28, 6
- Glycine, Serine, and Threonine Metabolism: 26, 24
- Fatty acid elongation: 25, 5
- Inositol Phosphate Metabolism: 23, 63
- Arginine and Proline Metabolism: 20, 18
- Urea cycle/amino group metabolism: 19, 18
- Transport, Lysosomal: 19, 31
- NAD Metabolism: 19, 16
- Fatty acid oxidation, peroxisome: 17, 5
- Tryptophan metabolism: 17, 19
- Citric Acid Cycle: 16, 33
- Cysteine Metabolism: 16, 16
- Pentose Phosphate Pathway: 16, 17
- CYP Metabolism: 13, 23
- Lysine Metabolism: 12, 10
- Sphingolipid Metabolism: 12, 18
- Fatty Acid Metabolism: 12, 15
- Glutamate metabolism: 12, 21
- Steroid Metabolism: 11, 17
- Vitamin A Metabolism: 11, 15
- Fructose and Mannose Metabolism: 10, 30
- Alanine and Aspartate Metabolism: 10, 13
- Triacylglycerol Synthesis: 10, 26
- Heme Biosynthesis: 10, 10
- Glutathione Metabolism: 10, 24
- Starch and Sucrose Metabolism: 10, 27
- Pyrimidine Catabolism: 9, 14
- Glyoxylate and Dicarboxylate Metabolism: 9, 31
- Galactose metabolism: 9, 17
- Pentose and Glucuronate Interconversions: 9, 1
- Purine Catabolism: 9, 7
- Aminosugar Metabolism: 8, 9
- R Group Synthesis: 8, 0
- Pyrimidine Biosynthesis: 8, 7
- Histidine Metabolism: 8, 16
- Vitamin B6 Metabolism: 8, 4
- Miscellaneous: 8, 27
- Phenylalanine metabolism: 6, 10
- Oxidative Phosphorylation: 6, 117
- Propanoate Metabolism: 5, 4
- beta-Alanine metabolism: 5, 13
- CoA Biosynthesis: 5, 12
- Taurine and hypotaurine metabolism: 5, 6
- Ascorbate and Aldarate Metabolism: 4, 0
- C5-Branched dibasic acid metabolism: 4, 3
- Methionine Metabolism: 4, 9
- Hyaluronan Metabolism: 4, 7
- Riboflavin Metabolism: 4, 7
- ROS Detoxification: 4, 3
- Thiamine Metabolism: 3, 1
- D-alanine metabolism: 3, 3
- Tetrahydrobiopterin: 2, 2
- Salvage Pathway: 2, 1
- Vitamin D: 2, 0
- Heme Degradation: 2, 4
- Limonene and pinene degradation: 2, 2
- Butanoate Metabolism: 2, 10
- Eicosanoid Metabolism: 2, 4
- Biotin Metabolism: 1, 1
- Keratan sulfate degradation: 1, 1
- N-Glycan Degradation: 1, 1
- Tyr, Phe, Trp Biosynthesis: 1, 1